Organism: Pseudomonas aeruginosa LESB58
EC: 4.2.3.4

Reactions catalysed
3-deoxy-D-arabino-heptulosonate-7-phosphate => Phosphate + 3-Dehydroquinate

Enzyme or complex: 3-dehydroquinate synthase (aroB, UniProt B7V3D1)